MNXR171693: reaction in the MetaNetX namespace

Reaction: a 3-dehydro-D-guloside (MNXM743506) = a 3-dehydro-D-glucoside (MNXM743507)
Not balanced or not checked.
Compounds:
- a 3-dehydro-D-guloside (MNXM743506; chebi:145016), C6H9O6*, charge 0, SMILES [*]OC1O[C@H](CO)[C@H](O)C(=O)[C@H]1O
- a 3-dehydro-D-glucoside (MNXM743507; chebi:145017), C6H9O6*, charge 0, SMILES [*]OC1O[C@H](CO)[C@@H](O)C(=O)[C@H]1O

The same reaction in each source database:
- MetaCyc RXN-20681: a 3-dehydro-D-guloside <=> a 3-dehydro-D-glucoside
- Rhea 61728: a 3-dehydro-D-guloside = a 3-dehydro-D-glucoside
